Pathway figure: Characterization of SARS-CoV-2 Evasion: Interferon Pathway and Therapeutic Options
Paper: Characterization of SARS-CoV-2 Evasion: Interferon Pathway and Therapeutic Options. Mariem Znaidia, et al. Viruses. 2022 Jun;14(6):1247. PMC9231409, F1
Candidate Homo sapiens genes, from OCR of the figure and alias matching: TLR3, TRIM25, NUP62, NUP98, TBK1, MAVS, IRF3, ISG15, NXF1, NXT1, STAT1, IFNAR1, TYK2, STAT2, IRF9
Candidate Mus musculus genes, from OCR of the figure and alias matching: Tlr3, Trim25, Nup62, Nup98, Tbk1, Mavs, Irf3, Isg15, Nxf1, Nxt1, Stat1, Ifnar1, Tyk2, Stat2, Irf9

Caption: Model describing the pathways targeted by SARS-CoV-2 to antagonize the innate immune response.
